MNXR130245: reaction in the MetaNetX namespace

Reaction: N-Diacetylchitobiose (MNXM163858) + acetate (MNXM26) = N-Triacetylchitobiose (MNXM168613) + H2O (WATER)
Not balanced or not checked.
Compounds:
- N-Diacetylchitobiose (MNXM163858; sabiorkM:26192)
- acetate (MNXM26; chebi:30089), C2H3O2, charge -1, SMILES CC(=O)[O-]
- N-Triacetylchitobiose (MNXM168613; sabiorkM:26193)
- H2O (WATER; mnx:WATER), H2O, charge 0, SMILES [H]O[H]

The same reaction in each source database:
- SABIO-RK 11092: H2O + N-Triacetylchitobiose = Acetate + N-Diacetylchitobiose
